# COWDEN-LIKE SYNDROME (disorder)
Organism: Homo sapiens
Source: DisGeNet, disease

Members (6):
AKT1, KLLN, PIK3CA, SDHB, SDHD, SEC23B